# MDK
Organism: Homo sapiens
Protein name: Midkine

Receptors in cell-cell communication lists:
- ALK (ALK tyrosine kinase receptor): listed by Baccin 2019 (via LIANA), CellChatDB (via LIANA), CellChatDB v2, CellPhoneDB (via LIANA), CellPhoneDB v5, CellTalkDB, Cellinker (via LIANA), ConnectomeDB2025, EMBRACE (via LIANA), HPMR (via LIANA), ICELLNET v2, LIANA consensus, LRdb, NicheNet v1, NicheNet v2, OmniPath ligrecextra, Qiao 2014, Ramilowski 2015, connectomeDB2020, iTALK; MK signalling; secreted signaling; Signaling by Midkine; ligand-receptor; secreted ligand; literature supported; stimulation; PMID 19459784, 12122009, 23331499
- PTPRZ1 (Receptor-type tyrosine-protein phosphatase zeta): listed by Baccin 2019 (via LIANA), CellChatDB (via LIANA), CellChatDB v2, CellPhoneDB (via LIANA), CellPhoneDB v5, CellTalkDB, Cellinker (via LIANA), ConnectomeDB2025, EMBRACE (via LIANA), LIANA consensus, LRdb, NicheNet v1, NicheNet v2, OmniPath ligrecextra, Pavlicev 2017, Qiao 2014, Ramilowski 2015, connectomeDB2020, iTALK; MK signalling; secreted signaling; Signaling by Midkine; ligand-receptor; secreted ligand; inferred from the human pair; literature supported; PMID 28356350, 10212223, 16713569
- LRP1 (Prolow-density lipoprotein receptor-related protein 1): listed by Baccin 2019 (via LIANA), CellChatDB (via LIANA), CellChatDB v2, CellPhoneDB (via LIANA), CellTalkDB, Cellinker (via LIANA), ConnectomeDB2025, EMBRACE (via LIANA), ICELLNET v2, LIANA consensus, LRdb, NicheNet v1, NicheNet v2, OmniPath ligrecextra, Qiao 2014, Ramilowski 2015, connectomeDB2020, iTALK; MK signalling; secreted signaling; secreted ligand; literature supported; predicted; PMID 28356350, 10772929, 26198319, 32196115, 32103204, 16713569
- SDC4 (Syndecan-4): listed by Baccin 2019 (via LIANA), CellChatDB (via LIANA), CellChatDB v2, CellTalkDB, Cellinker (via LIANA), ConnectomeDB2025, EMBRACE (via LIANA), ICELLNET v2, LIANA consensus, LRdb, NicheNet v1, NicheNet v2, OmniPath ligrecextra, Ramilowski 2015, connectomeDB2020, iTALK; MK signalling; secreted signaling; Cell adhesion; secreted ligand; literature supported; predicted; PMID 28356350, 8621465, 15226297, 16713569
- SDC1 (Syndecan-1): listed by Baccin 2019 (via LIANA), CellChatDB (via LIANA), CellChatDB v2, CellTalkDB, Cellinker (via LIANA), ConnectomeDB2025, EMBRACE (via LIANA), LIANA consensus, LRdb, NicheNet v1, NicheNet v2, OmniPath ligrecextra, Ramilowski 2015, connectomeDB2020, iTALK; MK signalling; secreted signaling; secreted ligand; inferred from the human pair; literature supported; predicted; PMID 28356350, 9089390, 15226297, 16713569
- LRP2 (Low-density lipoprotein receptor-related protein 2): listed by Baccin 2019 (via LIANA), CellTalkDB, Cellinker (via LIANA), EMBRACE (via LIANA), LIANA consensus, LRdb, NicheNet v1, NicheNet v2, OmniPath ligrecextra, Qiao 2014, Ramilowski 2015, iTALK; literature supported; predicted; PMID 10772929, 16713569
- SDC3 (Syndecan-3): listed by Baccin 2019 (via LIANA), CellTalkDB, ConnectomeDB2025, EMBRACE (via LIANA), LIANA consensus, LRdb, NicheNet v1, NicheNet v2, OmniPath ligrecextra, Ramilowski 2015, connectomeDB2020, iTALK; secreted ligand; inferred from the human pair; literature supported; predicted; PMID 9089390, 16713569
- TSPAN1 (Tetraspanin-1): listed by Baccin 2019 (via LIANA), CellTalkDB, Cellinker (via LIANA), ConnectomeDB2025, EMBRACE (via LIANA), LIANA consensus, LRdb, NicheNet v2, OmniPath ligrecextra, Ramilowski 2015, connectomeDB2020, iTALK; secreted ligand; literature supported; PMID 18851943
- ITGA4 (Integrin alpha-4): listed by CellTalkDB, ConnectomeDB2025, EMBRACE (via LIANA), LRdb, NicheNet v2, OmniPath ligrecextra, Ramilowski 2015, connectomeDB2020, iTALK; secreted ligand; putative; PMID 32196115, 15466886
- ITGA6 (Integrin alpha-6): listed by CellTalkDB, ConnectomeDB2025, EMBRACE (via LIANA), LRdb, NicheNet v2, OmniPath ligrecextra, Ramilowski 2015, connectomeDB2020, iTALK; secreted ligand; putative; PMID 32196115, 15466886
- ITGB1 (Integrin beta-1): listed by CellTalkDB, ConnectomeDB2025, EMBRACE (via LIANA), LRdb, NicheNet v2, OmniPath ligrecextra, Ramilowski 2015, connectomeDB2020, iTALK; secreted ligand; putative; PMID 32196115, 15466886
- PTPRB (Receptor-type tyrosine-protein phosphatase beta): listed by EMBRACE (via LIANA), NicheNet v1, NicheNet v2, OmniPath ligrecextra, Pavlicev 2017, Ramilowski 2015, iTALK; putative; PMID 16713569
- GPC2 (Glypican-2): listed by CellTalkDB, LIANA consensus, LRdb, OmniPath ligrecextra, Ramilowski 2015, iTALK; putative; PMID 32196115
- NOTCH2 (Neurogenic locus notch homolog protein 2): listed by ConnectomeDB2025, ICELLNET v2, LIANA consensus, NicheNet v1, NicheNet v2, connectomeDB2020; Notch pathway; secreted ligand; predicted; PMID 18469519
- SDC2 (Syndecan-2): listed by CellChatDB (via LIANA), CellChatDB v2, Cellinker (via LIANA), LIANA consensus, NicheNet v2; MK signalling; secreted signaling; PMID 28356350
- ITGA4+ITGB1: listed by CellChatDB (via LIANA), CellChatDB v2, Cellinker (via LIANA), LIANA consensus; MK signalling; secreted signaling; PMID 28356350
- ITGA6+ITGB1: listed by CellChatDB (via LIANA), CellChatDB v2, Cellinker (via LIANA), LIANA consensus; MK signalling; secreted signaling; PMID 28356350
- NCL: listed by CellChatDB (via LIANA), CellChatDB v2, Cellinker (via LIANA), LIANA consensus; MK signalling; secreted signaling; PMID 28356350
- SORL1 (Sortilin-related receptor): listed by CellPhoneDB (via LIANA), CellTalkDB, LIANA consensus; PMID 32103204
- ITGB2 (Integrin beta-2): listed by Baccin 2019 (via LIANA)
- NCAM1 (Neural cell adhesion molecule 1): listed by NicheNet v1; predicted
- RNF167 (E3 ubiquitin-protein ligase RNF167): listed by ConnectomeDB2025; PMID 36178190